Pathway figure: Viruses modulate the UPR to balance cell death and robust infection
Paper: Hijacking the unfolded protein response (UPR) pathway: Balancing viral infection and host cell survival. Haoyu Chen, et al. J Biol Chem. 2026 Jan;302(1). PMC12800702, F6
Automatic matches of the figure's words to Homo sapiens gene names (unchecked): EIF2A, XBP1, ATF4

Caption: Viruses modulate the UPR to balance cell death and robust infection. The red arrows in this figure highlight the viral strategies employed to balance the UPR. Effective UPR modulation is critical for preventing premature host cell death and facilitating efficient viral replication, ultimately leading to robust infection. A, DENV infection in mammalian cells. a, high levels of viral protein synthesis and folding within the ER induce significant ER stress. b, this stress activates all three UPR sensors (PERK, IRE1, and ATF6). While the UPR initially triggers host defense mechanisms such as eIF2α-mediated translational arrest (via PERK) and activation of pro-apoptotic pathways (via PERK and IRE1), (e) DENV actively balances the UPR to promote (c) rapid viral replication and (f) robust infection while maintaining host cell viability. DENV achieves this by upregulating GADD34 to dephosphorylate eIF2α, relieving translational inhibition. Crucially, DENV decouples the IRE1 pathway, suppressing its pro-apoptotic arm (Caspase 3/9 activation) while preserving the pro-survival XBP1s-mediated ER expansion necessary for viral replication complexes (VRCs). This delicate balance prevents premature (d) apoptosis, ensuring the host cell remains a viable platform for viral production and thus promoting (f) robust infection and host survival long enough for efficient viral propagation. B, SCSMV infection in plant cells. A functionally analogous strategy is observed in plants. a, SCSMV protein synthesis in the ER induces stress, (b) activating the IRE1-bZIP60 UPR pathway, which typically has pro-survival functions in plants. e, SCSMV employs its P1 protein to balance the UPR by directly inhibiting IRE1-mediated bZIP60 mRNA splicing. This targeted inhibition dampens host defense responses that could clear the virus. However, this inhibition must be carefully calibrated. Excessive inhibition could lead to overwhelming ER stress and premature (d) host cell death, thus hindering infection. By maintaining an optimal level of UPR activation, SCSMV avoids triggering strong host defenses or causing excessive cellular damage, thereby supporting (c) viral replication and (f) robust infection and prolonging host cell survival to facilitate systemic spread. In both animal and plant systems, the ability of viruses to precisely modulate the UPR (preventing excessive activation or suppression) is a key determinant of successful infection and host survival long enough for effective viral propagation. The red arrows in the figure highlight these critical balancing acts undertaken by the viruses
